Pronephric glomerulus morphogenesis enabled by npnta Drer
GO-CAM causal activity model. Organism: Danio rerio.

Activities:
1. activity of npnta [PMID 34716242]
   is causally upstream of or within pronephric glomerulus morphogenesis [PMID 34716242]

2. activity of npnta [PMID 34716242]
   is causally upstream of or within regulation of glomerular filtration [PMID 34716242]

Gene products: npnta